DPYSL2 (Homo sapiens): relations recorded in Recon X
Pathway Commons derived these pairs by rule from the database's reactions. Any PMIDs belong to those reactions, and may not test the pair.

DPYSL2 catalyses a step that follows the step catalysed by DPYD [PMID 1512248, 8221682, 8973361].
DPYSL2 controls consumption of 5,6-dihydrouracil [PMID 8973361].
DPYSL2 controls production of N-carbamoyl-beta-alaninate [PMID 8973361].